3,3'-dihexyl-2,2'-oxacarbocyanine
Homo sapiens, Comparative Toxicogenomics Database, MeSH C007392

Effects on cell and tissue processes:
- [(1R,3S,3aR,8bS)-3a-(4-Bromophenyl)-6,8-dimethoxy-3-phenyl-2,3,3a,8b-tetrahydro-1H-cyclopenta(b)benzofuran-1,8b-diol affects regulation of mitochondrial membrane potential] which results in decreased uptake of 3,3'-dihexyl-2,2'-oxacarbocyanine, in Testis, Cell Line, Tumor, Mitochondria (PMID 31028861)
